MNXR104183: N-acetylgalactosamine-4-sulfatase, lysosomal

Reaction: Chondroitin sulfate E (GalNAc4,6diS-GlcA), degradation product 5 (MNXM10956) + sulfate (MNXM58) = Chondroitin sulfate E (GalNAc4,6diS-GlcA), degradation product 4 (MNXM8411) + H2O (WATER)
Not balanced or not checked.

The same reaction in each source database:
- BiGG S4TASE5ly (N-acetylgalactosamine-4-sulfatase, lysosomal): Chondroitin sulfate E (GalNAc4,6diS-GlcA), degradation product 5 + H+ + Sulfate = Chondroitin sulfate E (GalNAc4,6diS-GlcA), degradation product 4 + H2O H2O
